Complex: STMN4-Tubulin complex
Species: Bos taurus
Database: CORUM
Description: Phosphoproteins of the stathmin family interact with the alpha-beta tubulin heterodimer (tubulin) and hence interfere with microtubule dynamics. The structure of the complex of GDP-tubulin with the stathmin-like domain of the neural protein RB3 reveals a head-to-tail assembly of two tubulins with a 91-residue RB3 alpha helix in which each copy of an internal duplicated sequence interacts with a different tubulin. As a result of the relative orientations adopted by tubulins and by their alpha and beta subunits, the tubulin:RB3 complex forms a curved structure. The RB3 helix thus most likely prevents incorporation of tubulin into microtubules by holding it in an assembly with a curvature very similar to that of the depolymerization products of microtubules. Since the authors did not specify alpha- and beta-tubulin, we used isoforms TUBA1 and TUBB1, respectively.
Synonyms: RB3-Tubulin complex
Functions: cell cycle; microtubule cytoskeleton organization
Cell line: bovine brain
Purification: x-ray crystallography
Reference: PMID 11030624

Subunits (3):
- TUBA4A (tubulin alpha 4a): Tubulin alpha-4A chain
- STMN4 (stathmin 4): Stathmin
- TUBB1 (tubulin beta 1 class VI): Tubulin beta chain
